Organism: Aspergillus fumigatus (strain ATCC MYA-4609 / CBS 101355 / FGSC A1100 / Af293) (Neosartorya fumigata)

Member: Very-long-chain 3-oxoacyl-CoA reductase, gene AFUA_2G11540, UniProt Q4X117, EC 1.1.1.330
  a very-long-chain (3R)-3-hydroxyacyl-CoA + NADP(+) = a very-long-chain 3-oxoacyl-CoA + NADPH + H(+) [RHEA:48680]
  Location: Endoplasmic reticulum membrane; Single-pass membrane protein
  Function: Component of the microsomal membrane bound fatty acid elongation system, which produces the 26-carbon very long-chain fatty acids (VLCFA) from palmitate. Catalyzes the reduction of the 3-ketoacyl-CoA intermediate that is formed in each cycle of fatty acid elongation. VLCFAs serve as precursors for ceramide and sphingolipids.
  Evidence for the pathway: by similarity

Pathway: fatty acid biosynthesis (lipid metabolism) in Aspergillus fumigatus (strain ATCC MYA-4609 / CBS 101355 / FGSC A1100 / Af293) (Neosartorya fumigata).
